(2-isopropyl-5-methylcyclohexyl) diphenylphosphine oxide
Rattus norvegicus, Comparative Toxicogenomics Database, MeSH C507236

(2-isopropyl-5-methylcyclohexyl) diphenylphosphine oxide results in decreased activity of protein:
- Kcna5 (PMID 31930969)

Interactions in context:
- (2-isopropyl-5-methylcyclohexyl) diphenylphosphine oxide inhibits the reaction [Apigenin inhibits the reaction [Oxygen deficiency results in decreased expression of BAX protein]] (PMID 31930969)
- (2-isopropyl-5-methylcyclohexyl) diphenylphosphine oxide inhibits the reaction [Apigenin inhibits the reaction [Oxygen deficiency results in increased expression of BCL2 protein]] (PMID 31930969)
- (2-isopropyl-5-methylcyclohexyl) diphenylphosphine oxide inhibits the reaction [[Apigenin co-treated with Oxygen deficiency] results in increased expression of CASP3 protein modified form] (PMID 31930969)
- (2-isopropyl-5-methylcyclohexyl) diphenylphosphine oxide inhibits the reaction [[Apigenin co-treated with Oxygen deficiency] results in increased expression of CASP9 protein modified form] (PMID 31930969)
- (2-isopropyl-5-methylcyclohexyl) diphenylphosphine oxide inhibits the reaction [[Apigenin co-treated with Oxygen deficiency] results in increased expression of CYCS protein] (PMID 31930969)
- (2-isopropyl-5-methylcyclohexyl) diphenylphosphine oxide inhibits the reaction [Apigenin inhibits the reaction [Oxygen deficiency results in decreased expression of KCNA5 protein]] (PMID 31930969)

Effects on cell and tissue processes:
- (2-isopropyl-5-methylcyclohexyl) diphenylphosphine oxide inhibits the reaction [[Apigenin co-treated with Oxygen deficiency] results in increased apoptotic nuclear changes], in Pulmonary Artery, Myocytes, Smooth Muscle (PMID 31930969)
- (2-isopropyl-5-methylcyclohexyl) diphenylphosphine oxide inhibits the reaction [Apigenin inhibits the reaction [Oxygen deficiency results in increased positive regulation of cell population proliferation]], in Pulmonary Artery, Myocytes, Smooth Muscle (PMID 31930969)
